MNXR194962: 20alpha-hydroxysteroid dehydrogenase

Reaction: 5alpha-Pregnan-3alpha,20alpha,21-triol + NADP(+) = 5alpha-Pregnan-3alpha,21-diol-20-one + NADPH
Not balanced or not checked.
Compounds:
- 5alpha-Pregnan-3alpha,20alpha,21-triol (MNXM1137312; sabiorkM:31656)
- NADP(+) (MNXM5; chebi:58349), C21H25N7O17P3, charge -3, SMILES NC(=O)C1=CC=C[N+]([C@@H]2O[C@H](COP(=O)([O-])OP(=O)([O-])OC[C@H]3O[C@@H](N4C=NC5=C4N=CN=C5N)[C@H](OP(=O)([O-])[O-])[C@@H]3O)[C@@H](O)[C@H]2O)=C1
- 5alpha-Pregnan-3alpha,21-diol-20-one (MNXM163689; sabiorkM:26650)
- NADPH (MNXM738702; chebi:57783), C21H26N7O17P3, charge -4, SMILES NC(=O)C1=CN([C@@H]2O[C@H](COP(=O)([O-])OP(=O)([O-])OC[C@H]3O[C@@H](N4C=NC5=C4N=CN=C5N)[C@H](OP(=O)([O-])[O-])[C@@H]3O)[C@@H](O)[C@H]2O)C=CC1
EC numbers: 1.1.1.149 (20alpha-hydroxysteroid dehydrogenase)

The same reaction in each source database:
- SABIO-RK 15528: H+ + NADPH + 5alpha-Pregnan-3alpha,21-diol-20-one = NADP+ + 5alpha-Pregnan-3alpha,20alpha,21-triol
